One subsystem of Herrgård2008_MetabolicNetwork_Yeast (BioModels MODEL0072364382), a genome-scale metabolic model of Saccharomyces cerevisiae: 26 reactions.

- Acetyl-CoA [cytoplasm] ⇌ Acetyl-CoA [nucleus]. acetyl-CoA transport, nuclear, no gene assigned.
- 2-Oxoglutarate [cytoplasm] + H+ [cytoplasm] ⇌ 2-Oxoglutarate [nucleus] + H+ [nucleus]. 2-oxoglutarate nuclear transport via proton symport, no gene assigned.
- AMP [nucleus] ⇌ AMP [cytoplasm]. AMP transport via diffusion (cytosol to nucleus), no gene assigned.
- N-Carbamoyl-L-aspartate [nucleus] ⇌ N-Carbamoyl-L-aspartate [cytoplasm]. N-carbomoyl-L-aspartate transport, diffusion, no gene assigned.
- Carbamoyl phosphate [cytoplasm] ⇌ Carbamoyl phosphate [nucleus]. carbamoyl phosphate nuclear transport via diffusion, no gene assigned.
- CDP [cytoplasm] ⇌ CDP [nucleus]. CDP nuclear transport, no gene assigned.
- CO2 [nucleus] ⇌ CO2 [cytoplasm]. CO2 nuclear transport via diffusion, no gene assigned.
- Coenzyme A [cytoplasm] ⇌ Coenzyme A [nucleus]. coenzyme A transport, nuclear, no gene assigned.
- dADP [cytoplasm] ⇌ dADP [nucleus]. DADP nuclear transport, no gene assigned.
- dCDP [cytoplasm] ⇌ dCDP [nucleus]. dCDP nuclear transport, no gene assigned.
- dGDP [cytoplasm] ⇌ dGDP [nucleus]. dGDP nuclear transport, no gene assigned.
- dUMP [cytoplasm] ⇌ dUMP [nucleus]. dUMP nuclear transport, no gene assigned.
- GDP [cytoplasm] ⇌ GDP [nucleus]. GDP nuclear transport, no gene assigned.
- L-Glutamine [cytoplasm] + H+ [cytoplasm] ⇌ L-Glutamine [nucleus] + H+ [nucleus]. glutamine nuclear transport via proton symport, no gene assigned.
- L-Glutamate [cytoplasm] + H+ [cytoplasm] ⇌ L-Glutamate [nucleus] + H+ [nucleus]. glutamate nuclear transport via proton symport, no gene assigned.
- Hydrogen peroxide [cytoplasm] ⇌ Hydrogen peroxide [nucleus]. hydrogen peroxide nuclear transport, no gene assigned.
- H2O [nucleus] ⇌ H2O [cytoplasm]. H2O transport, nuclear, no gene assigned.
- Bicarbonate [cytoplasm] ⇌ Bicarbonate [nucleus]. bicarbonate nuclear transport via diffusion, no gene assigned.
- 1D-myo-Inositol 1,4,5-trisphosphate [cytoplasm] ⇌ 1D-myo-Inositol 1,4,5-trisphosphate [nucleus]. 1D-myo-Inositol 1,4,5-trisphosphate nuclear transport via diffusion, no gene assigned.
- myo-Inositol hexakisphosphate [cytoplasm] ⇌ myo-Inositol hexakisphosphate [nucleus]. inositol hexakisphosphate nuclear transport (diffusion), no gene assigned.
- Nicotinamide adenine dinucleotide [nucleus] ⇌ Nicotinamide adenine dinucleotide [cytoplasm]. NAD transport, nuclear through pores, no gene assigned.
- Ammonium [cytoplasm] ⇌ Ammonium [nucleus]. ammonia nuclear transport, no gene assigned.
- H+ [cytoplasm] + Phosphate [cytoplasm] ⇌ H+ [nucleus] + Phosphate [nucleus]. phosphate nuclear transport via proton symport, no gene assigned.
- UMP [cytoplasm] ⇌ UMP [nucleus]. UMP nuclear transport, no gene assigned.
- L-Aspartate [cytoplasm] + H+ [cytoplasm] ⇌ L-Aspartate [nucleus] + H+ [nucleus]. aspartate nuclear transport via proton symport, no gene assigned.
- L-Aspartate [nucleus] ⇌ L-Aspartate [cytoplasm]. L-aspartate nuclear transport via diffusion, no gene assigned.

Subsystem: Transport, Nuclear